Text mining of the figure suggests these Homo sapiens genes: GZMK, TWIST1, TAM, FOXP3, ICAM1, SMAD3, RAB37, SERINC2

Caption: Heterogeneity of T cell exhaustion. T cell exhaustion is a highly heterogeneous and dynamic process characterized by complexity across multiple dimensions. Temporally, it represents a progressive differentiation trajectory driven by key transcription factors and accompanied by epigenetic remodeling, leading irreversibly from TPEX to TEX‐term cells with diminished effector function. Spatially, distinct cancer types foster disease‐specific regulatory networks of T cell exhaustion due to differences in tumor microenvironment, antigen sources, and metabolic profiles. Notably, the core and peripheral regions of tumors are enriched with functionally distinct subsets—terminal and TPEX, respectively—forming a defined immuno‐spatial architecture. Furthermore, heterogeneity extends across T cell lineages: CD8+ T cells, CD4+ T cells, and certain unconventional T cell populations exhibit lineage‐specific exhaustion pathways and functional phenotypes. A comprehensive understanding of this multidimensional heterogeneity is critical for the development of precision immunotherapies targeting specific stages of exhaustion, anatomical locations, cancer types, or T cell subsets. Abbreviations: ERα, estrogen receptor Alpha; EV, extracellular vesicle; MDSC, myeloid‐derived suppressor cell; ROS, reactive oxygen species; TAM, tumor‐associated macrophage; TEX‐term cell, terminally differentiated exhausted T cell; TIME, tumor immune microenvironment; TME, tumor microenvironment; TPEX cell, precursor exhausted T cell; Treg, regulatory T cell
Paper: T Cell Exhaustion in Cancer Immunotherapy: Heterogeneity, Mechanisms, and Therapeutic Opportunities. Yang Yu, et al. Adv Sci (Weinh). 2026 Jun;13(35). PMC13292197, F3
Pathway figure: Heterogeneity of T cell exhaustion
